A biochemical reaction

[Equation]
UDP-glucose + trans-Crocetin (beta-D-glucosyl) (beta-D-gentibiosyl) ester <=> UDP + Crocin

[Compounds]
- UDP (C00015, C9H14N2O12P2)
- UDP-glucose (C00029, C15H24N2O17P2)
- Crocin (C08589, C44H64O24)
- trans-Crocetin (beta-D-glucosyl) (beta-D-gentibiosyl) ester (C17513, C38H54O19)

[Substrate-product pairs]
- UDP / UDP-glucose (RC00005)
- Crocin / trans-Crocetin (beta-D-glucosyl) (beta-D-gentibiosyl) ester (RC00059)

[Pathways]
- Biosynthesis of various plant secondary metabolites (map00999)
- Metabolic pathways (map01100)
- Biosynthesis of secondary metabolites (map01110)

[Modules]
- Crocin biosynthesis, crocetin => crocin (M00900)

This reaction is UDP-alpha-D-glucose:beta-D-gentiobiosyl-beta-D-glucosyl-crocetin beta-1,6-glucosyltransferase.
KEGG reaction R10990

[Enzymes]
- beta-D-glucosyl crocetin beta-1,6-glucosyltransferase (EC 2.4.1.330)

[Orthologs]
- beta-D-glucosyl crocetin beta-1,6-glucosyltransferase (UGT94E5, K21354)

[Cross-references]
- RHEA: 38862
